Spermidine biosynthesis: steps and enzymes across species

Class: Amine and polyamine biosynthesis. Curated in 220 organisms.

Members:
- N(1)-aminopropylagmatine ureohydrolase (EC 3.5.3.24), 3 proteins: N(1)-(3-aminopropyl)agmatine + H2O = urea + spermidine
- Carboxyaminopropylagmatine decarboxylase (EC 4.1.1.127), 1 protein: N(1)-[(S)-3-amino-3-carboxypropyl]agmatine + H(+) = N(1)-(3-aminopropyl)agmatine + CO2
- Carboxyaminopropylagmatine dehydrogenase (EC 1.5.1.55), 1 protein: N(1)-[(S)-3-amino-3-carboxypropyl]agmatine + NADP(+) + H2O = L-aspartate 4-semialdehyde + agmatine + NADPH + H(+)
- N(1)-aminopropylagmatine ureohydrolase (EC 3.5.3.24, 3.5.3.11), 1 protein: N(1)-(3-aminopropyl)agmatine + H2O = urea + spermidine; agmatine + H2O = urea + putrescine

Sub-pathway: spermidine from putrescine
Step 1 of 1:
- Polyamine aminopropyltransferase (EC 2.5.1.16), 189 proteins: S-adenosyl 3-(methylsulfanyl)propylamine + putrescine = S-methyl-5'-thioadenosine + spermidine + H(+)
- Spermidine synthase (EC 2.5.1.16), 8 proteins: S-adenosyl 3-(methylsulfanyl)propylamine + putrescine = S-methyl-5'-thioadenosine + spermidine + H(+)
- Polyamine aminopropyltransferase 1 (EC 2.5.1.16), 8 proteins: S-adenosyl 3-(methylsulfanyl)propylamine + putrescine = S-methyl-5'-thioadenosine + spermidine + H(+)
- Polyamine aminopropyltransferase 2 (EC 2.5.1.16), 8 proteins: S-adenosyl 3-(methylsulfanyl)propylamine + putrescine = S-methyl-5'-thioadenosine + spermidine + H(+)
- Spermidine synthase 1 (EC 2.5.1.16), 5 proteins: S-adenosyl 3-(methylsulfanyl)propylamine + putrescine = S-methyl-5'-thioadenosine + spermidine + H(+)
- Spermidine synthase 2 (EC 2.5.1.16), 4 proteins: S-adenosyl 3-(methylsulfanyl)propylamine + putrescine = S-methyl-5'-thioadenosine + spermidine + H(+)
- Spermidine synthase 1 (EC 2.5.1.16, 2.5.1.79), 2 proteins: S-adenosyl 3-(methylsulfanyl)propylamine + putrescine = S-methyl-5'-thioadenosine + spermidine + H(+); S-adenosyl 3-(methylsulfanyl)propylamine + spermidine = thermospermine + S-methyl-5'-thioadenosine + H(+)
- Bifunctional spermidine synthase/N-methyltransferase (EC 2.5.1.16, 2.5.1.-), 2 proteins: S-adenosyl 3-(methylsulfanyl)propylamine + putrescine = S-methyl-5'-thioadenosine + spermidine + H(+)
- Polyamine aminopropyltransferase (EC 2.5.1.104, 2.5.1.-, 2.5.1.16), 1 protein: S-adenosyl 3-(methylsulfanyl)propylamine + agmatine = N(1)-(3-aminopropyl)agmatine + S-methyl-5'-thioadenosine + H(+); S-adenosyl 3-(methylsulfanyl)propylamine + putrescine = S-methyl-5'-thioadenosine + spermidine + H(+); cadaverine + S-adenosyl 3-(methylsulfanyl)propylamine = aminopropylcadaverine + S-methyl-5'-thioadenosine + H(+)
- Probable polyamine aminopropyl transferase (EC 2.5.1.16), 1 protein: S-adenosyl 3-(methylsulfanyl)propylamine + putrescine = S-methyl-5'-thioadenosine + spermidine + H(+)
- Polyamine aminopropyltransferase (EC 2.5.1.-, 2.5.1.79, 2.5.1.16, 2.5.1.22), 1 protein: S-adenosyl 3-(methylsulfanyl)propylamine + putrescine = S-methyl-5'-thioadenosine + spermidine + H(+); S-adenosyl 3-(methylsulfanyl)propylamine + spermidine = spermine + S-methyl-5'-thioadenosine + H(+); cadaverine + S-adenosyl 3-(methylsulfanyl)propylamine = aminopropylcadaverine + S-methyl-5'-thioadenosine + H(+); S-adenosyl 3-(methylsulfanyl)propylamine + spermidine = thermospermine + S-methyl-5'-thioadenosine + H(+)
- Polyamine aminopropyltransferase (EC 2.5.1.23, 2.5.1.-, 2.5.1.104, 2.5.1.16), 1 protein: cadaverine + S-adenosyl 3-(methylsulfanyl)propylamine = aminopropylcadaverine + S-methyl-5'-thioadenosine + H(+); S-adenosyl 3-(methylsulfanyl)propylamine + agmatine = N(1)-(3-aminopropyl)agmatine + S-methyl-5'-thioadenosine + H(+); S-adenosyl 3-(methylsulfanyl)propylamine + putrescine = S-methyl-5'-thioadenosine + spermidine + H(+); S-adenosyl 3-(methylsulfanyl)propylamine + propane-1,3-diamine = norspermidine + S-methyl-5'-thioadenosine + H(+)
- Polyamine aminopropyltransferase (EC 2.5.1.23, 2.5.1.126, 2.5.1.16, 2.5.1.79), 1 protein: S-adenosyl 3-(methylsulfanyl)propylamine + putrescine = S-methyl-5'-thioadenosine + spermidine + H(+); S-adenosyl 3-(methylsulfanyl)propylamine + propane-1,3-diamine = norspermidine + S-methyl-5'-thioadenosine + H(+); norspermidine + S-adenosyl 3-(methylsulfanyl)propylamine = norspermine + S-methyl-5'-thioadenosine + H(+); S-adenosyl 3-(methylsulfanyl)propylamine + spermidine = thermospermine + S-methyl-5'-thioadenosine + H(+)
- Spermidine synthase SPE3 (EC 2.5.1.16), 1 protein: S-adenosyl 3-(methylsulfanyl)propylamine + putrescine = S-methyl-5'-thioadenosine + spermidine + H(+)
